TDO inhibitor LM10
Homo sapiens, Comparative Toxicogenomics Database, MeSH C093792

TDO inhibitor LM10 results in decreased expression of protein modified form:
- H2AX (PMID 26651356)

TDO inhibitor LM10 results in decreased expression of protein:
- POLK (PMID 26651356)
